RAN: pathway-derived functional interactions
Reactome functional interaction network. Organism: Homo sapiens.

- RAN acts on [activation, predicted, same complex, shared input] KPNA2.
- RAN acts on [activation, same complex, shared input] KPNB1.
- RAN acts on [activation] FOXO1, FOXO3, FOXO4, NFATC1, NFATC2, NFKB1, NFKBIA, NUMA1 VARIANT PROTEIN, RELA, SFN, TPX2, YWHAB, YWHAE, YWHAG, YWHAH, YWHAQ, YWHAZ.
- RAN is acted on by [activation, catalysis, same complex, shared input] AAAS, NDC1, NUP107, NUP133, NUP153, NUP155, NUP160, NUP188, NUP205, NUP210, NUP214, NUP35, NUP37, NUP42, NUP43, NUP50, NUP54, NUP58, NUP62, NUP85, NUP88, NUP93, NUP98, POM121, POM121C, RAE1, RANBP2, SEC13, SEH1L, TPR.
- RAN is acted on by [activation, catalysis] RANGAP1, RCC1.
- RAN is acted on by [activation, same complex, shared input] RANBP1.
- RAN is acted on by [activation, shared input] SUMO1.
- RAN is acted on by [activation] PP7052, UBE2I.
- RAN is acted on by [catalysis, same complex, shared input] XPO1.
- RAN is functionally linked, without direction, to [predicted, same complex, shared input] NUTF2.
- RAN is functionally linked, without direction, to [same complex, shared input] HDAC1, HDAC4, IPO8, MGC16025, NPM1, TNPO1, XPOT.
- RAN is functionally linked, without direction, to [same complex] XPO5.
- RAN is functionally linked, without direction, to [shared input] AGO2, SREBF1, SREBF2.